T-cell differentiation antigen CD6 (gene CD6, UniProt Q61003, HMDBP13793)

Organism: Mus musculus
Specific function: Cell adhesion molecule that mediates cell-cell contacts and regulates T-cell responses via its interaction with ALCAM/CD166. Contributes to signaling cascades triggered by activation of the TCR/CD3 complex (PubMed:24584089). Functions as costimulatory molecule; promotes T-cell activation and proliferation. Contributes to the formation and maturation of the immunological synapse. Functions as calcium-dependent pattern receptor that binds and aggregates both Gram-positive and Gram-negative bacteria. Binds both lipopolysaccharide (LPS) from Gram-negative bacteria and lipoteichoic acid from Gram-positive bacteria. LPS binding leads to the activation of signaling cascades and down-stream MAP kinases. Mediates activation of the inflammatory response and the secretion of pro-inflammatory cytokines in response to LPS.
Domains: SRCR; (PF00530)

Associated metabolites:
Lipopolysaccharide; Lipoteichoic acid

Pathways:
Cell adhesion molecules (map04514)

Gene Ontology:
Biological process: response to lipopolysaccharide; positive regulation of T cell proliferation; positive regulation of protein phosphorylation; lipopolysaccharide-mediated signaling pathway; heterophilic cell-cell adhesion; positive regulation of cytokine production involved in inflammatory response; acute inflammatory response to antigenic stimulus; immunological synapse formation
Cellular component: external side of plasma membrane; immunological synapse; intrinsic component of plasma membrane; spanning component of plasma membrane; T cell receptor complex
Molecular function: identical protein binding; protein kinase binding; scavenger receptor activity; lipopolysaccharide binding; lipoteichoic acid binding

References:
PMID 16141072, PMID 16914752, PMID 24584089, PMID 7594475, PMID 7870060